cyclohexane-1,2-dicarboxylic acid monohydroxy isononyl ester
Homo sapiens, Comparative Toxicogenomics Database, MeSH C000619439

Effects on cell and tissue processes:
- [diisononyl 1,2-cyclohexanedicarboxylic acid results in increased abundance of cyclohexane-1,2-dicarboxylic acid monohydroxy isononyl ester] which affects regulation of ncRNA transcription, in Semen, Extracellular Vesicles (PMID 37003585)
